SynGO synapse annotation of AGO2
Organism: Homo sapiens
Type: Gene Ontology causal activity model
Rationale: Figure 5: cultured hippocampal neurons, transfected with pEGFP-Ago2WT and pCI-tdTomato and treated with or without NMDA (40 μm NMDA, 15 min), showed that NMDA-induced Ago2 decrease occurs to a greater extent in dendritic spines than in dendrites. Figure 6: "To test whether Ago2 Ser-387 phosphorylation affects spine growth and shape, we expressed Ago2WT, Ago2S387A, or Ago2S387D in cultured hippocampal neurons and quantified dendritic spines on tertiary dendrites. In Ago2WT-expressing neurons, NMDA-R activation was associated with an increase in spine density (Fig. 6A). ... Overall, our results that NMDA-R-dependent spine increase is mimicked by phosphodeficient Ago2 and blocked by phosphomimetic Ago2 support the involvement of Ago2 Ser-387 phosphorylation in modulating NMDA-R-dependent spine growth.". Experimental description: M&M: "pEGFP-Ago2WT was cloned by inserting human Ago2 from pcDNA3-myc-Ago2 (31) into the pEGFP-C2 vector (Clontech)."

Annotated activities:
1. activity of AGO2 [PMID 29735530]
   part of: regulation of synapse maturation (occurs in glutamatergic synapse (part of hippocampal formation)) [PMID 29735530]

Gene products: AGO2